Data on one enzyme class from the literature (BRENDA) (part 5 of 5)
Reaction: a long-chain aldehyde + FMNH2 + O2 = a long-chain fatty acid + FMN + H2O + hnu
Natural substrates and products in Photobacterium sp.: decanal + FMNH + O2 => decanoic acid + FMN + H2O + light [Nicoli 1974, Gunsalus-Miguel 1972, Nealson 1972]
Substrates and products in Photobacterium sp.: dodecanal + FMNH + O2 => dodecanoic acid + FMN + H2O + light [Nicoli 1974, Gunsalus-Miguel 1972, Nealson 1972]; octanal + FMNH + O2 => octanoic acid + FMN + H2O + light [Nicoli 1974, Gunsalus-Miguel 1972, Nealson 1972]
Inhibitors (-) in Photobacterium sp.: iodoacetamide [Nicoli 1974]; N-ethylmaleimide (protection by substrates) [Nicoli 1974]; 2,3-Dichloro-(6-phenylphenoxy)ethylamine [Nealson 1972]; 2-diethylaminoethyl-2,2-diphenylvalerate [Nealson 1972]; N,N-Diethyl-2,4-dichloro-(6-phenylphenoxy)ethylamine [Nealson 1972]
pH optimum in Photobacterium sp.: 6.5 (optimum for binding of FMNH2) [Nicoli 1974]; 6.5-7 (optimum for reaction velocity) [Nicoli 1974]; 8.1 (optimum for quantum yield) [Nicoli 1974]
Storage in Photobacterium sp.: -20°C, 50 mM potassium phosphate buffer, pH 7.0, protein concentration 1 mg/ml , -20°C, 0.1 M phosphate buffer, pH 7, 0.1 mM dithiothreitol, 1 mM EDTA [Gunsalus-Miguel 1972]
Natural substrates and products in Gaussia princeps: coelenterazine + FMNH2 + O2 => CO2 + coelenteramide + FMN + light + H2O (an imidazolopyrazine derivative) [Wiles 2005]; the Gluc luciferase retains its luminescence output in the stationary phase of growth and exhibits enhanced stability during exposure to low pH, hydrogen peroxide, and high temperature [Wiles 2005]
Cofactors in Gaussia princeps: FMNH2 [Wiles 2005]
pH stability in Gaussia princeps: the enzyme exhibits enhanced stability during exposure to low pH, hydrogen peroxide, and high temperature [Wiles 2005]
Thermal stability in Gaussia princeps: the enzyme exhibits enhanced stability during exposure to low pH, hydrogen peroxide, and high temperature [Wiles 2005]
Oxidation stability in Gaussia princeps: the enzyme exhibits enhanced stability during exposure to low pH, hydrogen peroxide, and high temperature [Wiles 2005]
Cloning in Gaussia princeps: gene Gluc, expression in Mycobacterium smegmatis using an hsp60 promoter, subcloning in Escherichia coli strain DH5alpha [Wiles 2005]
Natural substrates and products in Vibrio sp.: decanal + FMNH + O2 => decanoic acid + FMN + H2O + light [Haygood 1990, Haygood 1986]
Substrates and products in Vibrio sp.: dodecanal + FMNH + O2 => dodecanoic acid + FMN + H2O + light [Haygood 1990, Haygood 1986]; octanal + FMNH + O2 => octanoic acid + FMN + H2O + light [Haygood 1990, Haygood 1986]; decanal + FMNH + O2 => decanoic acid + FMN + H2O + light [Haygood 1986]
Organism in Vibrio sp.: symbiotic bacterium from Kryptophanaron alfredi, flashlight fish [Haygood 1986]
Variants in Listeria monocytogenes: improvement of a tagging system, allowing real-time monitoring in vivo and in vitro, for luciferase by construction of a highly active, constitutive promoter resulting in a 100fold higher recombinant activity compared to native activity [Riedel 2007]
Cloning in Listeria monocytogenes: expression analysis, cloning into expression vector pPL2lux useable as a reporter system based on the luciferase activity of the enzyme, overview [Bron 2006]; gene lux, improvement of a tagging system for luciferase by construction of a highly active, constitutive promoter resulting in a 100fold higher recombinant activity compared to native activity [Riedel 2007]
Application in Listeria monocytogenes: biotechnology (establishment and evaluation of the enzyme used in a luciferase-based reporter system, pPL2lux, harboring the listerial secA and hlyA promoters translationally fused to luxABCDE, overview) [Bron 2006]
Natural substrates and products in Photorhabdus laumondii subsp. laumondii: an aldehyde + FMNH2 + O2 -> a carboxylate + FMN + H2O + hnu [Waidmann 2011]
Cofactors in Photorhabdus laumondii subsp. laumondii: FMNH2 [Waidmann 2011]
Cloning in Photorhabdus laumondii subsp. laumondii: luxCDABE operon, genetic organization, overview [Waidmann 2011]
Application in Photorhabdus laumondii subsp. laumondii: analysis (the enzyme is used as a reporter system tool for analysis of promoter and gene expression activity, overview) [Waidmann 2011]; molecular biology (the enzyme is used as a reporter system tool for analysis of promoter and gene expression activity, overview) [Waidmann 2011]
Substrates and products in Aliivibrio fischeri ATCC 7744 / Vibrio harveyi ATCC 14126: (E)-dec-2-enal + FMNH2 + O2 -> (E)-dec-2-enoate + FMN + H2O + hn [Brodl 2017]; decanal + FMNH2 + O2 -> decanoate + FMN + H2O + hn [Brodl 2017]; dodecanal + FMNH2 + O2 -> dodecanoate + FMN + H2O + hn [Brodl 2017]; enzyme accepts unsaturated aldehydes as substrates but light emission drops drastically compared to saturated aldehydes. The onset and the decay rate of bioluminescence are much slower, when using unsaturated substrates. As a result the duration of the light emission is doubled [Brodl 2017]; tetradecanal + FMNH2 + O2 -> tetradecanoate + FMN + H2O + hn [Brodl 2017]
Natural substrates and products in Vibrio cholerae serotype O1: decanal + FMNH + O2 => decanoic acid + FMN + H2O + light [Palmer 1991]
Substrates and products in Vibrio cholerae serotype O1: dodecanal + FMNH + O2 => dodecanoic acid + FMN + H2O + light [Palmer 1991]; octanal + FMNH + O2 => octanoic acid + FMN + H2O + light [Palmer 1991]
Cloning in Vibrio cholerae serotype O1: expression of fused luxA and luxB genes in Escherichia coli [Palmer 1991]
Natural substrates and products in Bacteria: decanal + FMNH + O2 => decanoic acid + FMN + H2O + light [Kosower 1980]
Substrates and products in Bacteria: dodecanal + FMNH + O2 => dodecanoic acid + FMN + H2O + light [Kosower 1980]; octanal + FMNH + O2 => octanoic acid + FMN + H2O + light [Kosower 1980]
Natural substrates and products in Luciola mingrelica: luciferin + O2 + ATP => oxyluciferin + AMP + diphosphate + CO2 + light [Devine 1993]
Cloning in Luciola mingrelica: overexpression in Escherichia coli [Devine 1993]
Natural substrates and products in Pyrocystis lunula: luciferin + O2 + ATP => oxyluciferin + AMP + diphosphate + CO2 + light [Morishita 2002]
pH optimum in Pyrocystis lunula: 5.5-6 [Morishita 2002]
Substrates and products in Photobacterium leiognathi TH1: decanal + FMNH- + O2 -> decanoic acid + FMN + H2O + hv [Tinikul 2013]; LuxG is a NADH:FMN oxidoreductase that supplies FMNH? to luciferase in vivo [Tinikul 2013]
Natural substrates and products in Photobacterium leiognathi ATCC 25521 / Photobacterium phosphoreum ATCC 11040 / Photorhabdus laumondii subsp. laumondii TT01 / Vibrio harveyi ATCC BAA1116: an aldehyde + FMNH2 + O2 -> a carboxylate + FMN + H2O + hnu [Waidmann 2011]
Substrates and products in Vibrio harveyi BB120: RCHO + FMNH2 + O2 -> RCOOH + FMN + H2O + hv [Kim 2013]
Inhibitors (-) in Photobacterium leiognathi subsp. mandapamensis: 6-(3'-(R)-myristyl) flavin adenine mononucleotide (binds noncovalently to the enzyme dimer. Addition of recombinant apo-LuxF captures myrFMN and thereby relieves the inhibitory effect) [Tabib 2017]

Enzyme: EC 1.14.14.3: bacterial luciferase.
Protein in Photobacterium sp.: studied in [Nicoli 1974, Gunsalus-Miguel 1972, Nealson 1972]
Protein in Gaussia princeps: gene Gluc [Wiles 2005]
Names used in Gaussia princeps: Gluc luciferase [Wiles 2005]; luciferase [Wiles 2005]
Protein in Vibrio sp.: symbiotic bacterium from Kryptophanaron alfredi, flashlight fish [Haygood 1990]; studied in [Haygood 1986]
Protein in Listeria monocytogenes: a gram-positive intracellular pathogen, strain EGD, gene lux [Bron 2006]; a gram-positive intracellular pathogen, gene lux [Riedel 2007]
Names used in Listeria monocytogenes: luciferase [Bron 2006, Riedel 2007]
Protein in Photorhabdus laumondii subsp. laumondii: genes lux A and luxB, of the luxCDABE operon, encoding the alpha and beta subunits of the luciferase [Waidmann 2011]
Names used in Photorhabdus laumondii subsp. laumondii: bacterial luciferase [Waidmann 2011]
Protein in Aliivibrio fischeri ATCC 7744 / Vibrio harveyi ATCC 14126: studied in [Brodl 2017]
Protein in Vibrio cholerae serotype O1: studied in [Palmer 1991]
Protein in Bacteria: not classified [Kosower 1980]
Protein in Luciola mingrelica: firefly [Devine 1993]
Protein in Pyrocystis lunula: studied in [Morishita 2002]
Protein in Photobacterium leiognathi TH1: studied in [Tinikul 2013]
Protein in Photobacterium leiognathi ATCC 25521 / Photobacterium phosphoreum ATCC 11040 / Photorhabdus laumondii subsp. laumondii TT01 / Vibrio harveyi ATCC BAA1116: genes lux A and luxB, of the luxCDABE operon, encoding the alpha and beta subunits of the luciferase [Waidmann 2011]
Protein in Vibrio harveyi BB120: studied in [Kim 2013]
Protein in Photobacterium leiognathi subsp. mandapamensis: luxA (Q6VFN6), luxB (Q6VFN4) (Q6VFN6 i.e. subunit LuxA, Q6VFN4 i.e. subunit LuxB) [Tabib 2017]
Protein in Aliivibrio fischeri MJ-1: luxA (P19907), luxB (P19908) (P19907 i.e. subunit LuxA, P19908 i.e. subunit LuxB) [Melkina 2014]
Protein in Photobacterium leiognathi S1: luxF (P09142) [Bergner 2015]

References:
[Palmer 1991] Palmer, L.M.; Colwell, R.R. Detection of luciferase gene sequence in nonluminescent Vibrio cholerae by colony hybridization and polymerase chain reaction (1991), Appl. Environ. Microbiol., 57, 1286-1293.
[Haygood 1990] Haygood, M.G. Relationship of the luminous bacterial symbiont of the Caribbean flashlight fish, Kryptophanaron alfredi (family Anomalopidae) to other luminous bacteria based on bacterial luciferase (luxA) genes (1990), Arch. Microbiol., 154, 496-503.
[Haygood 1986] Haygood, MG.; Cohn, D.H. Luciferase genes cloned from the unculturable luminous bacteroid symbiont of the Caribbean flashlight fish, Kryptophanaron alfredi (1986), Gene, 45, 203-209.
[Kosower 1980] Kosower, E.M. A proposed mechanism for light emission by bacterial luciferase involving dissociative electron transfer (1980), Biochem. Biophys. Res. Commun., 92, 356-364.
[Nicoli 1974] Nicoli, M.Z.; Meighen, E.A.; Hastings, J.W. Bacterial luciferase. Chemistry of the reactive sulfhydryl (1974), J. Biol. Chem., 249, 2385-2392.
[Gunsalus-Miguel 1972] Gunsalus-Miguel, A.; Meighen, E.A.; Nicoli, M.Z.; Nealson, K.H. Purification and properties of bacterial luciferases (1972), J. Biol. Chem., 247, 398-404.
[Nealson 1972] Nealson, K.H.; Hastings, J.W. The inhibition of bacterial luciferase by mixed function oxidase inhibitors (1972), J. Biol. Chem., 247, 888-894.
[Devine 1993] Devine, J.H.; Kutuzova, G.D.; Green, V.A; Ugarova, N.N.; Baldwin, T. Luciferase from the east european firefly Luciola mingrelica: cloning and nucleotide sequence of the cDNA, overexpression in Escherichia coli and purification of the enzyme (1993), Biochim. Biophys. Acta, 1173, 121-132.
[Morishita 2002] Morishita, H.; Ohashi, S.; Oku, T.; Nakajima, y.; Kojima, S.; Ryufuku, M.; Ohmija, Y. Cloning and characterization of an active fragment of luciferase from luminescent marine alga, Pyrocystis lunula (2002), Photochem. Photobiol., 75, 311-315.
[Wiles 2005] Wiles, S.; Ferguson, K.; Stefanidou, M.; Young, D.B.; Robertson, B.D. Alternative luciferase for monitoring bacterial cells under adverse conditions (2005), Appl. Environ. Microbiol., 71, 3427-3432.
[Bron 2006] Bron, P.A.; Monk, I.R.; Corr, S.C.; Hill, C.; Gahan, C.G. Novel luciferase reporter system for in vitro and organ-specific monitoring of differential gene expression in Listeria monocytogenes (2006), Appl. Environ. Microbiol., 72, 2876-2884.
[Riedel 2007] Riedel, C.U.; Monk, I.R.; Casey, P.G.; Morrissey, D.; Osullivan, G.C.; Tangney, M.; Hill, C.; Gahan, C.G. Improved luciferase tagging system for Listeria monocytogenes allows real-time monitoring in vivo and in vitro (2007), Appl. Environ. Microbiol., 73, 3091-3094.
[Waidmann 2011] Waidmann, M.; Bleichrodt, F.; Laslo, T.; Riedel, C. Bacterial luciferase reporters: the swiss army knife of molecular biology (2011), Bioeng. Bugs, 2, 8-16.
[Tinikul 2013] Tinikul, R.; Pitsawong, W.; Sucharitakul, J.; Nijvipakul, S.; Ballou, D.P.; Chaiyen, P. The transfer of reduced flavin mononucleotide from LuxG oxidoreductase to luciferase occurs via free diffusion (2013), Biochemistry, 52, 6834-6843.
[Kim 2013] Kim, T.; Spiegel, D. Serendipitous discovery of two highly selective inhibitors of bacterial luciferase (2013), Tetrahedron, 69, 7692-7698.
[Melkina 2014] Melkina, O.E.; Goryanin, I.I.; Manukhov, I.V.; Baranova, A.V.; Kolb, V.A.; Svetlov, M.S.; Zavilgelsky, G.B. Trigger factor assists the refolding of heterodimeric but not monomeric luciferases (2014), Biochemistry (Moscow), 79, 62-68 .
[Bergner 2015] Bergner, T.; Tabib, C.R.; Winkler, A.; Stipsits, S.; Kayer, H.; Lee, J.; Malthouse, J.P.; Mayhew, S.; Mueller, F.; Gruber, K.; Macheroux, P. Structural and biochemical properties of LuxF from Photobacterium leiognathi (2015), Biochim. Biophys. Acta, 1854, 1466-1475 .
[Brodl 2017] Brodl, E.; Ivkovic, J.; Tabib, C.R.; Breinbauer, R.; Macheroux, P. Synthesis of alpha,beta-unsaturated aldehydes as potential substrates for bacterial luciferases (2017), Bioorg. Med. Chem., 25, 1487-1495 .
[Tabib 2017] Tabib, C.R.; Brodl, E.; Macheroux, P. Evidence for the generation of myristylated FMN by bacterial luciferase (2017), Mol. Microbiol., 104, 1027-1036 .